Pavurutamab (USAN)
KEGG drug D11992

## Properties
Formula: C4684H7154N1268O1466S38
Exact mass: 105837.3617
Mol weight: 105903.08
Type: Peptide Bispecific antibody
Sequence: QVQLVQSGAE VKKPGASVKV SCKASGYTFT NHIIHWVRQA PGQCLEWMGY INPYPGYHAY NEKFQGRATM TSDTSTSTVY MELSSLRSED TAVYYCARDG YYRDTDVLDY WGQGTLVTVS SGGGGSGGGG SGGGGSDIQM TQSPSSLSAS VGDRVTITCQ ASQDISNYLN WYQQKPGKAP KLLIYYTSRL HTGVPSRFSG SGSGTDFTFT ISSLEPEDIA TYYCQQGNTL PWTFGCGTKV EIKSGGGGSE VQLVESGGGL VQPGGSLKLS CAASGFTFNK YAMNWVRQAP GKGLEWVARI RSKYNNYATY YADSVKDRFT ISRDDSKNTA YLQMNNLKTE DTAVYYCVRH GNFGNSYISY WAYWGQGTLV TVSSGGGGSG GGGSGGGGSQ TVVTQEPSLT VSPGGTVTLT CGSSTGAVTS GNYPNWVQQK PGQAPRGLIG GTKFLAPGTP ARFSGSLLGG KAALTLSGVQ PEDEAEYYCV LWYSNRWVFG GGTKLTVLGG GGDKTHTCPP CPAPELLGGP SVFLFPPKPK DTLMISRTPE VTCVVVDVSH EDPEVKFNWY VDGVEVHNAK TKPCEEQYGS TYRCVSVLTV LHQDWLNGKE YKCKVSNKAL PAPIEKTISK AKGQPREPQV YTLPPSREEM TKNQVSLTCL VKGFYPSDIA VEWESNGQPE NNYKTTPPVL DSDGSFFLYS KLTVDKSRWQ QGNVFSCSVM HEALHNHYTQ KSLSLSPGKG GGGSGGGGSG GGGSGGGGSG GGGSGGGGSD KTHTCPPCPA PELLGGPSVF LFPPKPKDTL MISRTPEVTC VVVDVSHEDP EVKFNWYVDG VEVHNAKTKP CEEQYGSTYR CVSVLTVLHQ DWLNGKEYKC KVSNKALPAP IEKTISKAKG QPREPQVYTL PPSREEMTKN QVSLTCLVKG FYPSDIAVEW ESNGQPENNY KTTPPVLDSD GSFFLYSKLT VDKSRWQQGN VFSCSVMHEA LHNHYTQKSL SLSPGK (Disulfide bridge: 22-96, 44-236, 159-224, 271-347, 411-479, 508-765, 511-768, 543-603, 574-584, 649-707, 800-860, 831-841, 906-964)

## Efficacy
Antineoplastic

## Targets
TNFRSF17 (BCMA, CD269)
CD3E

## Pathways of the targets
Cytokine-cytokine receptor interaction (hsa04060)
Hematopoietic cell lineage (hsa04640)
T cell receptor signaling pathway (hsa04660)
Intestinal immune network for IgA production (hsa04672)

## Classification
Target-based classification of drugs > Signaling molecules and receptors > Cytokine receptors > Tumor necrosis factor receptors > TNFRSF17 (BCMA, CD269)
Target-based classification of drugs > Cell surface molecules and ligands > Other cell surface molecules > CD molecules > CD3E

## Comment
Treatment of multiple myeloma

## Cross-references
CAS: 2250292-39-6
PubChem: 497620405
